L-histidine biosynthesis in Campylobacter jejuni subsp. jejuni serotype O:6 (strain 81116 / NCTC 11828)

Class: Amino-acid biosynthesis

Sub-pathway: L-histidine from 5-phospho-alpha-D-ribose 1-diphosphate
Step 1 of 9: ATP phosphoribosyltransferase, gene hisG (C8J_1499), UniProt A8FNQ9, EC 2.4.2.17
  1-(5-phospho-beta-D-ribosyl)-ATP + diphosphate = 5-phospho-alpha-D-ribose 1-diphosphate + ATP [RHEA:18473]
  Cofactors: Mg(2+)
  Regulation: Feedback inhibited by histidine.
  Location: Cytoplasm
  Evidence for the pathway: by sequence model
Step 4 of 9: 1-(5-phosphoribosyl)-5-[(5-phosphoribosylamino)methylideneamino] imidazole-4-carboxamide isomerase, gene hisA (C8J_1503), UniProt A8FNR3, EC 5.3.1.16
  1-(5-phospho-beta-D-ribosyl)-5-[(5-phospho-beta-D-ribosylamino)methylideneamino]imidazole-4-carboxamide = 5-[(5-phospho-1-deoxy-D-ribulos-1-ylimino)methylamino]-1-(5-phospho-beta-D-ribosyl)imidazole-4-carboxamide [RHEA:15469]
  Location: Cytoplasm
  Evidence for the pathway: by sequence model
Step 5 of 9: Imidazole glycerol phosphate synthase subunit HisF, gene hisF (C8J_1504), UniProt A8FNR4, EC 4.3.2.10
  5-[(5-phospho-1-deoxy-D-ribulos-1-ylimino)methylamino]-1-(5-phospho-beta-D-ribosyl)imidazole-4-carboxamide + L-glutamine = D-erythro-1-(imidazol-4-yl)glycerol 3-phosphate + 5-amino-1-(5-phospho-beta-D-ribosyl)imidazole-4-carboxamide + L-glutamate + H(+) [RHEA:24793]
  Location: Cytoplasm
  Function: IGPS catalyzes the conversion of PRFAR and glutamine to IGP, AICAR and glutamate. The HisF subunit catalyzes the cyclization activity that produces IGP and AICAR from PRFAR using the ammonia provided by the HisH subunit.
  Evidence for the pathway: by sequence model
Step 6 of 9: Histidine biosynthesis bifunctional protein HisB, gene hisB (C8J_1501), UniProt A8FNR1, EC 3.1.3.15, 4.2.1.19
  D-erythro-1-(imidazol-4-yl)glycerol 3-phosphate = 3-(imidazol-4-yl)-2-oxopropyl phosphate + H2O [RHEA:11040]
  L-histidinol phosphate + H2O = L-histidinol + phosphate [RHEA:14465]
  Cofactors: Mg(2+), Zn(2+)
  Location: Cytoplasm
  Evidence for the pathway: by sequence model
Step 7 of 9: Histidinol-phosphate aminotransferase, gene hisC (C8J_0294), UniProt A8FKA6, EC 2.6.1.9
  L-histidinol phosphate + 2-oxoglutarate = 3-(imidazol-4-yl)-2-oxopropyl phosphate + L-glutamate [RHEA:23744]
  Cofactors: pyridoxal 5'-phosphate
  Evidence for the pathway: by sequence model
Step 8 of 9: Histidine biosynthesis bifunctional protein HisB, gene hisB (C8J_1501), UniProt A8FNR1, EC 3.1.3.15, 4.2.1.19
  D-erythro-1-(imidazol-4-yl)glycerol 3-phosphate = 3-(imidazol-4-yl)-2-oxopropyl phosphate + H2O [RHEA:11040]
  L-histidinol phosphate + H2O = L-histidinol + phosphate [RHEA:14465]
  Cofactors: Mg(2+), Zn(2+)
  Location: Cytoplasm
  Evidence for the pathway: by sequence model
